L-cysteine---[L-cysteinyl-carrier protein] ligase
EC 6.2.1.69
Class: Ligases > Forming carbon-sulfur bonds > Acid-thiol ligases
Systematic name: L-cysteine:[L-cysteinyl-carrier protein] ligase (AMP-forming)
Also called: pchE (gene name); pchF (gene name); angR (gene name)

Reaction:
* ATP + L-cysteine + holo-[L-cysteinyl-carrier protein] = AMP + diphosphate + L-cysteinyl-[L-cysteinyl-carrier protein] (overall reaction)
* (1a) ATP + L-cysteine = diphosphate + (L-cysteinyl)adenylate
* (1b) (L-cysteinyl)adenylate + holo-[L-cysteinyl-carrier protein] = AMP + L-cysteinyl-[L-cysteinyl-carrier protein]

Reactions in KEGG:
* (L-Cysteinyl)adenylate + Peptidyl-carrier protein <=> AMP + L-Cysteinyl-protein (R12766)
* ATP + L-Cysteine + Peptidyl-carrier protein <=> AMP + Diphosphate + L-Cysteinyl-protein (R12767)
* ATP + L-Cysteine <=> Diphosphate + (L-Cysteinyl)adenylate (R12765)

Substrates:
* ATP; L-cysteine; holo-[L-cysteinyl-carrier protein]; (L-cysteinyl)adenylate

Products:
* AMP; diphosphate; L-cysteinyl-[L-cysteinyl-carrier protein]; (L-cysteinyl)adenylate

Pathways:
* Biosynthesis of siderophore group nonribosomal peptides (map01053)

Comment:
* The adenylation domain of the enzyme catalyses the activation of L-cysteine to (L-cysteinyl)adenylate, followed by the transfer of the activated compound to the free thiol of a phosphopantetheine arm of a peptidyl-carrier protein domain. The peptidyl-carrier protein domain may be part of the same protein, or of a different protein. This activity is often found as part of a larger non-ribosomal peptide synthase.

Orthologs:
* L-cysteine---[L-cysteinyl-carrier protein] ligase PchE (pchE, K12239)
* L-cysteine---[L-cysteinyl-carrier protein] ligase PchF (pchF, K12240)

History:
* EC 6.2.1.69 created 2021

References:
* Quadri LE et al. Assembly of the Pseudomonas aeruginosa nonribosomal peptide siderophore pyochelin: In vitro reconstitution of aryl-4, 2-bisthiazoline synthetase activity from PchD, PchE, and PchF. Biochemistry 38:14941-54 (1999) PMID:10555976
